Organism: Bacillus cereus (strain AH187)

Sub-pathway: sulfite from sulfate
Member: Adenosine 5'-phosphosulfate reductase, gene cysH (BCAH187_A1582), UniProt B7HKE5, EC 1.8.4.10
  [thioredoxin]-disulfide + sulfite + AMP + 2 H(+) = adenosine 5'-phosphosulfate + [thioredoxin]-dithiol [RHEA:21976]
  Cofactors: [4Fe-4S] cluster
  Location: Cytoplasm
  Function: Catalyzes the formation of sulfite from adenosine 5'-phosphosulfate (APS) using thioredoxin as an electron donor.
  Evidence for the pathway: by sequence model
Step 1 of 3: Sulfate adenylyltransferase, gene sat (BCAH187_A1583), UniProt B7HKE6, EC 2.7.7.4
  sulfate + ATP + H(+) = adenosine 5'-phosphosulfate + diphosphate [RHEA:18133]
  Evidence for the pathway: by sequence model

Pathway: hydrogen sulfide biosynthesis (sulfur metabolism) in Bacillus cereus (strain AH187).
